Target: CEACAM20
Organism: Homo sapiens
Identifier: Q6UY09
Protein name: Cell adhesion molecule CEACAM20

Regulation collected from pathway and interaction resources:
- E2F4 (Transcription factor E2F4) regulates transcription of CEACAM20 [HTRIdb; PMID 17531812]

Intercellular roles and location: adhesion, cell adhesion, cell surface, plasma membrane, plasma membrane transmembrane, transmembrane